a holo PCP1 domain within [HctE NRPS] (cpd48755) in ModelSEED biochemistry

formula C14H26N3O8PR2S, charge 0; SMILES *[NH2+][C@@H](COP(=O)([O-])OCC(C)(C)[C@@H](O)C(=O)NCCC(=O)NCCS)C(*)=O

MetaCyc HctE-PCP1-Domain

Formed in:
- FMN + an L-cysteinyl-[PCP2 domain within HctE NRPS] + 2-[(7,7-dichloro-3-hydroxy-2-methyloctanoyl)oxy]-3-hydroxy-3-methylbutanoyl-[PCP1 domain within HctE NRPS] <=> H2O + H+ + FMNH2 + a holo PCP1 domain within [HctE NRPS] + hectochlorin intermediate-[HctE NRPS] (rxn57640)
Consumed in:
- ATP + NADPH + H+ + 3-Methyl-2-oxobutanoate + a holo PCP1 domain within [HctE NRPS] <=> NADP + PPi + AMP (rxn57413)